microRNA: hsa-miR-8080
Species: Homo sapiens
Database: miRTarBase
Content: experimentally tested microRNA to target interactions; genes are those of the organism named

Weak evidence from HITS-CLIP, PMID 19536157 (3):
HIF1AN LINC02908 ZNF460

Weak evidence from HITS-CLIP, PMID 21572407 (2):
- IGF2BP1 (insulin like growth factor 2 mRNA binding protein 1)
- SLC39A9 (solute carrier family 39 member 9)

Weak evidence from HITS-CLIP, PMID 23313552 (11):
ABHD2, CDK9, GSN, LDHA, LNPEP, MTMR12, NUP210, RNF38, SELENOI, SOD2, USP5

Weak evidence from HITS-CLIP, PMID 23824327 (9):
- BMPR1A (bone morphogenetic protein receptor type 1A)
- CACNG2 (calcium voltage-gated channel auxiliary subunit gamma 2)
- CHCT1 (CHD1 helical C-terminal domain containing 1)
- DR1 (down-regulator of transcription 1)
- MYRF (myelin regulatory factor)
- OTUD7A (OTU deubiquitinase 7A)
- RAB5B (RAB5B, member RAS oncogene family)
- STAT5A (signal transducer and activator of transcription 5A)
- TLN1 (talin 1)

Weak evidence from HITS-CLIP, PMID 28735896 (1):
- TEX22 (testis expressed 22)

Weak evidence from PAR-CLIP, PMID 20371350 (5):
BAG4 GNG12 GNG5 IQSEC3 UNC119B

Weak evidence from PAR-CLIP, PMID 21572407 (2):
- SEC23B (SEC23 homolog B, COPII component)
- TXLNG (taxilin gamma)

Weak evidence from PAR-CLIP, PMID 22012620 (5):
- DSTYK (dual serine/threonine and tyrosine protein kinase)
- FKBP5 (FKBP prolyl isomerase 5)
- GTF2A1 (general transcription factor IIA subunit 1)
- HOXA1 (homeobox A1)
- WIPF2 (WAS/WASL interacting protein family member 2)

Weak evidence from PAR-CLIP, PMID 22100165 (2):
ATAD5, CKS1B

Weak evidence from PAR-CLIP, PMID 22291592 (1):
LTB4R2

Weak evidence from PAR-CLIP, PMID 23446348 (2):
HDGF, ZNF623

Weak evidence from PAR-CLIP, PMID 23592263 (13):
- GPIHBP1 (glycosylphosphatidylinositol anchored high density lipoprotein binding protein 1)
- EIF4H (eukaryotic translation initiation factor 4H)
- NAA50 (N-alpha-acetyltransferase 50, NatE catalytic subunit)
- GCK (glucokinase)
- FOS (Fos proto-oncogene, AP-1 transcription factor subunit)
- SNRPD3 (small nuclear ribonucleoprotein D3 polypeptide)
- AK2 (adenylate kinase 2)
- ARSK (arylsulfatase family member K)
- MAP2K7 (mitogen-activated protein kinase kinase 7)
- MCL1 (MCL1 apoptosis regulator, BCL2 family member)
- CD81 (CD81 molecule)
- PRRT2 (proline rich transmembrane protein 2)
- ETV3 (ETS variant transcription factor 3)

Weak evidence from PAR-CLIP, PMID 26701625 (8):
- CCND1 (cyclin D1)
- NACC2 (NACC family member 2)
- NIBAN2 (niban apoptosis regulator 2)
- NUCKS1 (nuclear casein kinase and cyclin dependent kinase substrate 1)
- RBM14-RBM4 (RBM14-RBM4 readthrough)
- RPS6KA4 (ribosomal protein S6 kinase A4)
- TRAF7 (TNF receptor associated factor 7)
- TTL (tubulin tyrosine ligase)

Weak evidence from PAR-CLIP, PMID 27292025 (1):
SCYL3
